# E9QNX9
Organism: Mus musculus

Ligands in cell-cell communication lists:
- A0A0R4IZW5: listed by OmniPath ligrecextra; PMID 22479204
- Camp (Cathelicidin antimicrobial peptide): listed by OmniPath ligrecextra; PMID 32196115, 21685939
- Gnai2 (Guanine nucleotide-binding protein G(i) subunit alpha-2): listed by OmniPath ligrecextra; PMID 11120746
- Gpc3 (Glypican-3): listed by OmniPath ligrecextra; PMID 18413366
- Igf1 (Insulin-like growth factor 1): listed by OmniPath ligrecextra; stimulation; PMID 23675206, 1852007, 21071413, 21645859, 8408032, 14604834, 35660159, 19258508, 21798082, 2877871, 12067807, 29483580, 11287679, 26027733, 23331499, 32849999, 8452530, 19029956
- Igf2 (Insulin-like growth factor 2): listed by OmniPath ligrecextra; stimulation; PMID 14604834, 9972281, 35304516, 30231881, 20980691, 22810696, 32459985, 23331499, 11867533, 33961781
- Ins1 (Insulin-1): listed by OmniPath ligrecextra; stimulation; PMID 1851182, 23331499, 32275863, 18988627
- Ins2 (Insulin-2): listed by OmniPath ligrecextra; stimulation; PMID 1851182, 23331499, 32275863, 18988627